Organism: Bos taurus
Type: enzyme
EC: 2.3.1.87
General function: Transcription
Specific function: Controls the night/day rhythm of melatonin production in the pineal gland. Catalyzes the N-acetylation of serotonin into N-acetylserotonin, the penultimate step in the synthesis of melatonin.

Reactions
Serotonin + Acetyl-CoA => N-Acetylserotonin + Coenzyme A

Associated metabolites
Acetyl-CoA

Pathways
Aromatic compound metabolism; Melatonin biosynthesis; Melatonin from serotonin: step 1/2; Tryptophan Metabolism (SMP0087237)

Protein: Serotonin N-acetyltransferase (gene AANAT, UniProt O02785, BMDBP00358)